Organism: Thermococcales
Source: RegPrecise 3
Regulator type: Transcription factor
Genomes: Thermococcus kodakaraensis KOD1 (5 genes); Pyrococcus horikoshii OT3 (1 genes); Pyrococcus furiosus DSM 3638 (5 genes); Pyrococcus abyssi GE5 (1 genes); Thermococcus onnurineus NA1 (5 genes); Thermococcus gammatolerans EJ3 (4 genes); Thermococcus sibiricus MM 739 (1 genes)
Most common sites: TTGTTCTATGTATGGAACAA, TTGTTCCAACCTTGGAACAA, TGATTCCATTTTTGGAACAA, TTTTTAAAAATTTAGAACAT, TTGTTCCAATTATAGAACAT, CTGTCTTATTTTTGGAACAC

Regulated gene orthologs, most conserved first:
- ribU (Substrate-specific component RibU of riboflavin ECF transporter): 6 of 7 genomes (TK2194, PH0251, PF0163, PAB2198, TON_1440, TSIB_0195)
- ribD (Diaminohydroxyphosphoribosylaminopyrimidine deaminase (EC 3.5.4.26) / 5-amino-6-(5-phosphoribosylamino)uracil reductase (EC 1.1.1.193)): 4 of 7 genomes (TK0424, PF0062, TON_0610, TGAM_1254)
- ribE (Riboflavin synthase alpha chain (EC 2.5.1.9)): 4 of 7 genomes (TK0425, PF0061, TON_0609, TGAM_1255)
- ribBA (3,4-dihydroxy-2-butanone 4-phosphate synthase / GTP cyclohydrolase II (EC 3.5.4.25)): 4 of 7 genomes (TK0428, PF0064, TON_0608, TGAM_1256)
- ribH (6,7-dimethyl-8-ribityllumazine synthase (EC 2.5.1.9)): 4 of 7 genomes (TK0429, PF0063, TON_0607, TGAM_1257)

Regulog: RbkR - Thermococcales
Biological process: Riboflavin biosynthesis
Effector: Flavin mononucleotide
Regulator family: [Other]
